Pathway: L-proline biosynthesis
Organism: Haemophilus influenzae (strain 86-028NP)

Class: Amino-acid biosynthesis

Sub-pathway: L-glutamate 5-semialdehyde from L-glutamate
Step 1 of 2: Glutamate 5-kinase, gene proB (NTHI1066), UniProt Q4QM08, EC 2.7.2.11
  L-glutamate + ATP = L-glutamyl 5-phosphate + ADP [RHEA:14877]
  Location: Cytoplasm
  Function: Catalyzes the transfer of a phosphate group to glutamate to form L-glutamate 5-phosphate.
  Evidence for the pathway: by sequence model
Step 2 of 2: Gamma-glutamyl phosphate reductase, gene proA (NTHI1926), UniProt Q4QJW6, EC 1.2.1.41
  L-glutamate 5-semialdehyde + phosphate + NADP(+) = L-glutamyl 5-phosphate + NADPH + H(+) [RHEA:19541]
  Location: Cytoplasm
  Function: Catalyzes the NADPH-dependent reduction of L-glutamate 5-phosphate into L-glutamate 5-semialdehyde and phosphate. The product spontaneously undergoes cyclization to form 1-pyrroline-5-carboxylate.
  Evidence for the pathway: by sequence model
